Cwc27 (MGI:MGI:1914535)
GO-CAM causal activity model. Organism: Mus musculus.

Other statements:
- Cwc27 (located in nucleus) [direct assay: PMID 11555636]